Curated chemical-gene interactions, Comparative Toxicogenomics Database
Organism: Mus musculus

Interactions in context:
- [CORT protein co-treated with Pyridostigmine Bromide co-treated with the compound] affects the secretion of IL10 protein (PMID 30339781)
- [CORT protein co-treated with Pyridostigmine Bromide co-treated with the compound co-treated with Isoflurophate] affects the secretion of IL10 protein (PMID 30339781)
- [Pyridostigmine Bromide co-treated with the compound] affects the reaction [[CORT protein co-treated with Isoflurophate] affects the secretion of IL5 protein] (PMID 30339781)
- [Pyridostigmine Bromide co-treated with the compound] inhibits the reaction [[CORT protein co-treated with Isoflurophate] results in increased expression of LIF mRNA] (PMID 30339781)
- [Pyridostigmine Bromide co-treated with the compound] promotes the reaction [CORT protein inhibits the reaction [Isoflurophate results in increased expression of IL1B mRNA]] (PMID 30339781)
- [Pyridostigmine Bromide co-treated with the compound] promotes the reaction [CORT protein inhibits the reaction [Isoflurophate results in increased expression of IL6 mRNA]] (PMID 30339781)
- [Pyridostigmine Bromide co-treated with the compound] promotes the reaction [CORT protein inhibits the reaction [Isoflurophate results in increased expression of OSM mRNA]] (PMID 30339781)
- [Pyridostigmine Bromide co-treated with the compound] inhibits the reaction [Isoflurophate results in increased secretion of CXCL1 protein] (PMID 30339781)
- [Pyridostigmine Bromide co-treated with the compound] affects the secretion of IL10 protein (PMID 30339781)
- [Pyridostigmine Bromide co-treated with the compound co-treated with Isoflurophate] affects the secretion of IL10 protein (PMID 30339781)
- [Pyridostigmine Bromide co-treated with the compound] inhibits the reaction [Isoflurophate results in increased expression of IL10 mRNA] (PMID 30339781)
- [Pyridostigmine Bromide co-treated with the compound] results in increased secretion of IL1A protein (PMID 30339781)
- [Pyridostigmine Bromide co-treated with the compound] inhibits the reaction [Isoflurophate results in increased expression of IL1B mRNA] (PMID 30339781)
- [Pyridostigmine Bromide co-treated with the compound] results in increased secretion of IL2 protein (PMID 30339781)
- [Pyridostigmine Bromide co-treated with the compound] inhibits the reaction [Isoflurophate results in increased expression of IL6 mRNA] (PMID 30339781)
- [Pyridostigmine Bromide co-treated with the compound] inhibits the reaction [Isoflurophate results in increased secretion of IL6 protein] (PMID 30339781)
- [Pyridostigmine Bromide co-treated with the compound] results in increased secretion of IL6 protein (PMID 30339781)
- [Pyridostigmine Bromide co-treated with the compound] inhibits the reaction [Isoflurophate results in increased expression of LIF mRNA] (PMID 30339781)
- [Chlorpyrifos co-treated with the compound co-treated with Pyridostigmine Bromide] results in increased phosphorylation of MAPK8 protein (PMID 34528356)
- [Pyridostigmine Bromide co-treated with the compound] inhibits the reaction [Isoflurophate results in increased expression of OSM mRNA] (PMID 30339781)
- 8-bromoguanosino-3',5'-cyclic monophosphorothioate analog inhibits the reaction [the compound results in increased activity of PEPD protein] (PMID 16167338)
- the compound results in increased phosphorylation of and results in increased activity of PEPD protein (PMID 16167338)

Effects on cell and tissue processes:
- [Chlorpyrifos co-treated with the compound co-treated with Pyridostigmine Bromide] results in decreased cellular respiration, in Neurons, Cell Line, Tumor, Mitochondria (PMID 34528356)

Compound: DEET (MeSH D003671)
